SPRR2D: pathway-derived functional interactions
Reactome functional interaction network. Organism: Homo sapiens.

- SPRR2D is acted on by [catalysis] CASP14.
- SPRR2D is functionally linked, without direction, to [same complex, shared input] CDSN, CSTA, EVPL, IVL, LCE1A, LCE3D, LORICRIN, PI3, PPL, RPTN, TCHH, TGM1.